DUMP biosynthesis in Thermoplasma acidophilum (strain ATCC 25905 / DSM 1728 / JCM 9062 / NBRC 15155 / AMRC-C165)

Class: Pyrimidine metabolism

Sub-pathway: dUMP from dCTP (dUTP route)
Step 1 of 2: dCTP deaminase, gene dcd (Ta0598), UniProt Q9HKK0, EC 3.5.4.13
  dCTP + H2O + H(+) = dUTP + NH4(+) [RHEA:22680]
  Evidence for the pathway: by sequence model
